A KEGG ortholog group

## Reactions catalysed
- Landomycin E <=> Landomycin J (R09360)

## Pathways
- Biosynthesis of type II polyketide products (map01057)

Name of this ortholog: D-olivosyltransferase
KEGG ortholog K26056
Symbol: lanGT3

## Cross-references
- COG: COG1819
- CAZy: GT1

## References
- Luzhetskyy A et al. Function of lanGT3, a glycosyltransferase gene involved in landomycin A biosynthesis. Chembiochem 5:1567-70 (2004) doi:10.1002/cbic.200400123
- Westrich L et al. Cloning and characterization of a gene cluster from Streptomyces cyanogenus S136 probably involved in landomycin biosynthesis. FEMS Microbiol Lett 170:381-7 (1999) PMID:9933932
